Protein: KIN4
Species: Saccharomyces cerevisiae S288C
Database: Gene Ontology annotations (SGD)
Regulator gene: S000005759, putative serine/threonine protein kinase KIN4

Targets (1):
- BFA1 (S000003814), Bfa1p: target of protein serine/threonine kinase activity, direct assay, PMID 17967947; target of protein serine/threonine kinase activity, mutant phenotype, PMID 24850890
